SIRT7 (sirtuin 7)
Homo sapiens, CollecTRI2

Regulator class: candidate transcription cofactor
Content: signed links from curated resources and from text mining of abstracts (ExTRI2); counts in brackets are statements of an increase or a decrease

Activated targets (49):
- ACTA1 (actin alpha 1, skeletal muscle): ExTRI2 (3 up, 0 down); PMID 28582407, 29428666
- AKT1 (AKT serine/threonine kinase 1): ExTRI2 (3 up, 1 down); PMID 28147277, 35836951, 30093629, 34433808
- BCL2 (BCL2 apoptosis regulator): ExTRI2; PMID 30655851
- BCL2L1 (BCL2 like 1): ExTRI2; PMID 30655851
- BECN1 (beclin 1): ExTRI2; PMID 33015765
- CCND1 (cyclin D1): ExTRI2 (3 up, 0 down); PMID 29438839, 32705247, 30627559
- CCNE1 (cyclin E1): ExTRI2; PMID 32705247
- CCNL2 (cyclin L2): ExTRI2; PMID 32705247
- CDH2 (cadherin 2): ExTRI2; PMID 32705247
- CDH5 (cadherin 5): ExTRI2; PMID 32719338
- CDK2 (cyclin dependent kinase 2): ExTRI2 (4 up, 1 down); PMID 33678753, 34604215, 30675198, 29438839, 32705247
- CHD1L (chromodomain helicase DNA binding protein 1 like): ExTRI2; PMID 37691108
- CTNNB1 (catenin beta 1): ExTRI2 (4 up, 1 down); PMID 28880264, 37308404, 30627559
- CXCL8 (C-X-C motif chemokine ligand 8): ExTRI2; PMID 32719338
- EREG (epiregulin): ExTRI2; PMID 37043189
- EZH2 (enhancer of zeste 2 polycomb repressive complex 2 subunit): ExTRI2; PMID 32344886
- FN1 (fibronectin 1): ExTRI2; PMID 24771643
- GABPA (GA binding protein transcription factor subunit alpha): ExTRI2; PMID 25200183
- GABPB1 (GA binding protein transcription factor subunit beta 1): ExTRI2; PMID 25435428, 25200183
- ICAM1 (intercellular adhesion molecule 1): ExTRI2; PMID 32719338
- IL6 (interleukin 6): ExTRI2; PMID 32719338
- INSR (insulin receptor): ExTRI2; PMID 24885964
- IRS1 (insulin receptor substrate 1): ExTRI2; PMID 24885964
- MAP2K7 (mitogen-activated protein kinase kinase 7): ExTRI2; PMID 24771643
- MAP3K7 (mitogen-activated protein kinase kinase kinase 7): ExTRI2; PMID 24703702
- MAPK1 (mitogen-activated protein kinase 1): ExTRI2 (4 up, 0 down); PMID 28582407, 24771643, 30675198, 29152116
- MCL1 (MCL1 apoptosis regulator, BCL2 family member): ExTRI2; PMID 30655851
- NFE2L2 (NFE2 like bZIP transcription factor 2): ExTRI2; PMID 36358465, 30358822
- NOX4 (NADPH oxidase 4): ExTRI2; PMID 36012298
- NPHS1 (NPHS1 adhesion molecule, nephrin): ExTRI2; PMID 37308404
- NR2C2 (nuclear receptor subfamily 2 group C member 2): ExTRI2 (2 up, 1 down); PMID 28623141, 24703702
- PARP1 (poly(ADP-ribose) polymerase 1): ExTRI2 (2 up, 1 down); PMID 34132814, 31843644, 32442343
- PECAM1 (platelet and endothelial cell adhesion molecule 1): ExTRI2; PMID 32719338
- POLI (DNA polymerase iota): ExTRI2 (4 up, 0 down); PMID 16618798, 28426094, 24207024
- RPS6KB1 (ribosomal protein S6 kinase B1): ExTRI2 (2 up, 0 down); PMID 30093629
- SIRT6 (sirtuin 6): ExTRI2; PMID 35411569
- SLC12A7 (solute carrier family 12 member 7): ExTRI2; PMID 33749979
- SMAD2 (SMAD family member 2): ExTRI2; PMID 36305218
- SNAI2 (snail family transcriptional repressor 2): ExTRI2; PMID 32705247
- TGFB1 (transforming growth factor beta 1): ExTRI2 (2 up, 0 down); PMID 36305218, 28385812
- TGFBR1 (transforming growth factor beta receptor 1): ExTRI2 (2 up, 1 down); PMID 29843083, 26202810, 36305218
- TLR2 (toll like receptor 2): ExTRI2; PMID 35413292
- TNF (tumor necrosis factor): ExTRI2; PMID 29651144
- ULK1 (unc-51 like autophagy activating kinase 1): ExTRI2; PMID 33015765
- USP17L2 (ubiquitin specific peptidase 17 like family member 2): ExTRI2; PMID 36040642
- VCAM1 (vascular cell adhesion molecule 1): ExTRI2; PMID 32719338
- VIM (vimentin): ExTRI2 (2 up, 0 down); PMID 24771643, 32705247
- WNT5A (Wnt family member 5A): ExTRI2; PMID 37308404
- XRCC6 (X-ray repair cross complementing 6): ExTRI2; PMID 32442343

Repressed targets (57):
- GLS (glutaminase): ExTRI2; PMID 32519817
- DMP1 (dentin matrix acidic phosphoprotein 1): ExTRI2; PMID 33684230
- SMAD3 (SMAD family member 3): ExTRI2 (1 up, 1 down); PMID 36305218, 28385812
- MYC (MYC proto-oncogene, bHLH transcription factor): ExTRI2; PMID 24210820
- IBSP (integrin binding sialoprotein): ExTRI2; PMID 33684230
- COL1A1 (collagen type I alpha 1 chain): ExTRI2; PMID 28385812
- COL1A2 (collagen type I alpha 2 chain): ExTRI2; PMID 28385812
- RPS7 (ribosomal protein S7): ExTRI2 (1 up, 4 down); PMID 26442981, 32601345
- HIF1A (hypoxia inducible factor 1 subunit alpha): ExTRI2 (0 up, 2 down); PMID 23750001
- RPS20 (ribosomal protein S20): ExTRI2; PMID 36646384
- UCP1 (uncoupling protein 1): ExTRI2; PMID 36509749
- SOX9 (SRY-box transcription factor 9): ExTRI2; PMID 29402405
- POLR1E (RNA polymerase I subunit E): ExTRI2; PMID 25435428, 24207024
- CASP3 (caspase 3): ExTRI2; PMID 30655851
- MAPK9 (mitogen-activated protein kinase 9): ExTRI2 (1 up, 1 down); PMID 25445786
- SNAI1 (snail family transcriptional repressor 1): ExTRI2 (1 up, 1 down); PMID 32719338, 32705247
- STAT1 (signal transducer and activator of transcription 1): ExTRI2 (0 up, 2 down); PMID 38070755
- GATA4 (GATA binding protein 4): ExTRI2 (0 up, 3 down); PMID 36804620
- CDH1 (cadherin 1): ExTRI2 (1 up, 4 down); PMID 35902730, 29467843, 30001742, 32344886
- TP53 (tumor protein p53): ExTRI2 (3 up, 5 down); PMID 32404984, 31196136, 32527012, 28675767, 33495326, 25435428, 18239138, 25445786
- CCAR2 (cell cycle and apoptosis regulator 2): ExTRI2; PMID 30093629
- FGF21 (fibroblast growth factor 21): ExTRI2 (0 up, 3 down); PMID 36509749, 36429037
- CDK4 (cyclin dependent kinase 4): ExTRI2; PMID 32705247
- SUV39H1 (SUV39H1 histone lysine methyltransferase): ExTRI2 (0 up, 3 down); PMID 29963979
- SLC22A7 (solute carrier family 22 member 7): ExTRI2; PMID 33838133
- EPAS1 (endothelial PAS domain protein 1): ExTRI2; PMID 23750001
- CD274 (CD274 molecule): ExTRI2 (1 up, 3 down); PMID 31678303, 36918544
- ACTA2 (actin alpha 2, smooth muscle): ExTRI2 (0 up, 2 down); PMID 28385812
- SMAD4 (SMAD family member 4): ExTRI2 (0 up, 2 down); PMID 32019578, 30001742
- IGF1R (insulin like growth factor 1 receptor): ExTRI2; PMID 24885964
- COL2A1 (collagen type II alpha 1 chain): ExTRI2; PMID 29402405
- IGF2 (insulin like growth factor 2): ExTRI2; PMID 24885964
- BGLAP (bone gamma-carboxyglutamate protein): ExTRI2; PMID 33684230
- ERN1 (endoplasmic reticulum to nucleus signaling 1): ExTRI2; PMID 25435428, 36918544
- NFATC1 (nuclear factor of activated T cells 1): ExTRI2; PMID 32696520
- MIR34A (microRNA 34a): ExTRI2 (0 up, 3 down); PMID 25860861, 37365236
- COL3A1 (collagen type III alpha 1 chain): ExTRI2; PMID 28385812
- CDKN2A (cyclin dependent kinase inhibitor 2A): ExTRI2; PMID 36169180
- TEK (TEK receptor tyrosine kinase): ExTRI2 (0 up, 2 down); PMID 34797559
- SP7 (Sp7 transcription factor): ExTRI2 (0 up, 3 down); PMID 33684230
- PRDM9 (PR/SET domain 9): ExTRI2; PMID 29963979
- INS (insulin): ExTRI2; PMID 30559718
- STRAP (serine/threonine kinase receptor associated protein): ExTRI2; PMID 32527012
- ELF3 (E74 like ETS transcription factor 3): ExTRI2; PMID 35616822
- ATF4 (activating transcription factor 4): ExTRI2; PMID 36429037
- DCTN6 (dynactin subunit 6): ExTRI2; PMID 32705247
- IGF1 (insulin like growth factor 1): ExTRI2; PMID 24885964
- RELA (RELA proto-oncogene, NF-kB subunit): ExTRI2; PMID 35411569
- ACAN (aggrecan): ExTRI2; PMID 29402405
- MAP1LC3B (microtubule associated protein 1 light chain 3 beta): ExTRI2; PMID 24113281
- CDKN1A (cyclin dependent kinase inhibitor 1A): ExTRI2 (0 up, 4 down); PMID 29438839, 23079745, 32705247, 25445786
- PPARG (peroxisome proliferator activated receptor gamma): ExTRI2 (0 up, 2 down); PMID 29963979, 28923965
- BAX (BCL2 associated X, apoptosis regulator): ExTRI2; PMID 30655851
- DAPK3 (death associated protein kinase 3): ExTRI2 (0 up, 2 down); PMID 35470010
- SIRT1 (sirtuin 1): ExTRI2 (1 up, 3 down); PMID 35411569, 28923965, 29963979
- DSPP (dentin sialophosphoprotein): ExTRI2; PMID 33684230
- FBXW7 (F-box and WD repeat domain containing 7): ExTRI2 (0 up, 2 down); PMID 28979804

Targets with no sign in the literature, given a positive sign by the database's default rules (10):
- ATM (ATM serine/threonine kinase): ExTRI2; PMID 30944854
- FOXM1 (forkhead box M1): ExTRI2; PMID 37957720
- G6PC1 (glucose-6-phosphatase catalytic subunit 1): ExTRI2; PMID 28655758
- HMGB1 (high mobility group box 1): ExTRI2; PMID 36753789
- KLF4 (KLF transcription factor 4): ExTRI2; PMID 38198357
- MAP3K10 (mitogen-activated protein kinase kinase kinase 10): ExTRI2; PMID 28147277
- NPM1 (nucleophosmin 1): ExTRI2; PMID 25435428
- PGK1 (phosphoglycerate kinase 1): ExTRI2; PMID 28681522
- TP53BP1 (tumor protein p53 binding protein 1): ExTRI2; PMID 28406750
- USP39 (ubiquitin specific peptidase 39): ExTRI2; PMID 37957720
